A KEGG reference pathway (all organisms)

Orthologs on the map
* dihydrofolate reductase (DHFR, folA, K00287) [EC 1.5.1.3]: human DHFR, DHFR2; budding yeast DFR1; E. coli folA
* methylenetetrahydrofolate dehydrogenase (NADP+) / methenyltetrahydrofolate cyclohydrolase / formyltetrahydrofolate synthetase (MTHFD, K00288) [EC 1.5.1.5, 3.5.4.9, 6.3.4.3]: human MTHFD1; budding yeast MIS1, ADE3
* betaine-homocysteine S-methyltransferase (BHMT, K00544) [EC 2.1.1.5]: human BHMT
* homocysteine S-methyltransferase (mmuM, BHMT2, K00547) [EC 2.1.1.10]: human BHMT2; budding yeast MHT1, SAM4; E. coli mmuM
* 5-methyltetrahydrofolate--homocysteine methyltransferase (metH, MTR, K00548) [EC 2.1.1.13]: human MTR; E. coli metH
* thymidylate synthase (thyA, TYMS, K00560) [EC 2.1.1.45]: human TYMS; budding yeast CDC21; E. coli thyA
* glycine hydroxymethyltransferase (glyA, SHMT, K00600) [EC 2.1.2.1]: human SHMT1, SHMT2; budding yeast SHM1, SHM2; E. coli glyA
* folylpolyglutamate synthase (FPGS, K01930) [EC 6.3.2.17]: human FPGS; budding yeast MET7
* 5-formyltetrahydrofolate cyclo-ligase (MTHFS, K01934) [EC 6.3.3.2]: human ST20-MTHFS, MTHFS; budding yeast FAU1; E. coli fau
* solute carrier organic anion transporter family, member 1B (SLCO1B, K05043): human SLCO1B1, SLCO1B3-SLCO1B7, SLCO1B3
* ATP-binding cassette, subfamily C (CFTR/MRP), member 1 (ABCC1, K05665) [EC 7.6.2.3]: human ABCC1; budding yeast YCF1, YOR1, BPT1
* ATP-binding cassette, subfamily C (CFTR/MRP), member 2 (ABCC2, K05666): human ABCC2
* ATP-binding cassette, subfamily C (CFTR/MRP), member 3 (ABCC3, K05667): human ABCC3
* ATP-binding cassette, subfamily C (CFTR/MRP), member 5 (ABCC5, K05668): human ABCC5
* ATP-binding cassette, subfamily C (CFTR/MRP), member 4 (ABCC4, K05673): human ABCC4
* ATP-binding cassette, subfamily G (WHITE), member 2 (ABCG2, CD338, K05681): human ABCG2; budding yeast ADP1
* MFS transporter, OCT family, solute carrier family 22 (organic anion transporter), member 6 (SLC22A6, OAT1, K08203): human SLC22A6
* MFS transporter, OCT family, solute carrier family 22 (organic anion transporter), member 8 (SLC22A8, OAT3, K08205): human SLC22A8
* folate receptor (FOLR, K13649): human FOLR1, FOLR2, FOLR3, IZUMO1R
* solute carrier organic anion transporter family, member 2B (SLCO2B, K14352): human SLCO2B1
* glutamate carboxypeptidase II (folate hydrolase 1) (FOLH1, GCPII, K14592) [EC 3.4.17.21]: human FOLH1
* solute carrier family 19 (folate transporter), member 1 (SLC19A1, RFC1, K14609): human SLC19A1
* MFS transporter, PCFT/HCP family, solute carrier family 46 (folate transporter), member 1 (SLC46A1, K14613): human SLC46A1
* methylenetetrahydrofolate reductase (NADPH) (MTHFR, K25004) [EC 1.5.1.53]: human MTHFR; budding yeast MET13, MET12

Compounds
* S-Adenosyl-L-methionine (C00019)
* S-Adenosyl-L-homocysteine (C00021)
* L-Methionine (C00073)
* H+ (C00080)
* Tetrahydrofolate (C00101)
* Choline (C00114)
* 5,10-Methylenetetrahydrofolate (C00143)
* L-Homocysteine (C00155)
* Phosphatidylcholine (C00157)
* dTMP (C00364)
* dUMP (C00365)
* Dihydrofolate (C00415)
* 5-Methyltetrahydrofolate (C00440)
* 5,10-Methenyltetrahydrofolate (C00445)
* Folate (C00504)
* Betaine (C00719)
* N,N-Dimethylglycine (C01026)
* Methotrexate (C01937)
* Acetylcholine (C01996)
* Folinic acid (C03479)

The pathway described above: Folate transport and metabolism
KEGG reference pathway map04981
Class: Organismal Systems > Digestive system

Related pathways
* Pyrimidine metabolism (map00240)
* One carbon pool by folate (map00670)
* Antifolate resistance (map01523)
* Endocytosis (map04144)
* Cholinergic synapse (map04725)

References
* Alam C et al. Clinical Implications of Folate Transport in the Central Nervous System. Trends Pharmacol Sci 41:349-361 (2020) doi:10.1016/j.tips.2020.02.004
* Akiyama T et al. Folic acid inhibits 5-methyltetrahydrofolate transport across the blood-cerebrospinal fluid barrier: Clinical biochemical data from two cases. JIMD Rep 63:529-535 (2022) doi:10.1002/jmd2.12321
* Visentin M et al. The intestinal absorption of folates. Annu Rev Physiol 76:251-74 (2014) doi:10.1146/annurev-physiol-020911-153251
* Ledowsky C et al. Women Taking a Folic Acid Supplement in Countries with Mandatory Food Fortification Programs May Be Exceeding the Upper Tolerable Limit of Folic Acid:  A Systematic Review. Nutrients 14:nu14132715 (2022) doi:10.3390/nu14132715
* Zarou MM et al. Folate metabolism: a re-emerging therapeutic target in haematological cancers. Leukemia 35:1539-1551 (2021) doi:10.1038/s41375-021-01189-2
* Bekdash RA. Methyl Donors, Epigenetic Alterations, and Brain Health: Understanding the Connection. Int J Mol Sci 24:ijms24032346 (2023) doi:10.3390/ijms24032346
* Steinfeld R et al. Folate receptor alpha defect causes cerebral folate transport deficiency: a treatable neurodegenerative disorder associated with disturbed myelin metabolism. Am J Hum Genet 85:354-63 (2009) doi:10.1016/j.ajhg.2009.08.005
* Sternbach S et al. The BHMT-betaine methylation pathway epigenetically modulates oligodendrocyte maturation. PLoS One 16:e0250486 (2021) doi:10.1371/journal.pone.0250486
* Shulpekova Y et al. The Concept of Folic Acid in Health and Disease. Molecules 26:molecules26123731 (2021) doi:10.3390/molecules26123731
* Mafi S et al. Pharmacoresistant Epilepsy in Childhood: Think of the Cerebral Folate Deficiency, a Treatable Disease. Brain Sci 10:762 (2020) doi:10.3390/brainsci10110762
* PubMed ids linked to this entry: 19732866, 24512081, 35807899, 36341171, 36768667, 32200980, 33105619, 33707653, 33975330, 34207319
